Zhang2009 - Genome-scale metabolic network of Thermotoga maritima (BioModels MODEL1507180048): Reactions with no subsystem (part 1 of 3)
Organism: Thermotoga maritima
495 reactions and 364 genes.

reaction | equation | compartment | EC | gene rule | PMID
acyl-carrier protein synthase | apoprotein + Coenzyme A => acyl carrier protein + H+ + Adenosine 3',5'-bisphosphate | cytoplasm | 2.7.8.7 | TM_0692 | -
Acetyl-CoA ACP transacylase | acyl carrier protein + Acetyl-CoA => Acetyl-ACP + Coenzyme A | cytoplasm | - | TM_0802 | -
beta-ketoacyl-ACP synthase | Acetyl-ACP + H+ + Malonyl-[acyl-carrier protein] => acyl carrier protein + Acetoacetyl-ACP + CO2 | cytoplasm | 2.3.1.-, 2.3.1.179, 2.3.1.180 | TM_0802 | -
Malonyl-CoA-ACP transacylase | acyl carrier protein + Malonyl-CoA <=> Coenzyme A + Malonyl-[acyl-carrier protein] | cytoplasm | 2.3.1.-, 2.3.1.0, 2.3.1.39 | TM_0798 | -
Fatty acid biosynthesis (n-C10:0) | Acetoacetyl-ACP + 11 H+ + 3 Malonyl-[acyl-carrier protein] + 8 Nicotinamide adenine dinucleotide phosphate - reduced => 3 acyl carrier protein + 3 CO2 + Decanoyl-ACP (n-C10:0ACP) + 4 H2O + 8 Nicotinamide adenine dinucleotide phosphate | cytoplasm | - | TM_0798 and TM_0802 and (TM_1724 or TM_1169) and TM_0800 and TM_0801 | -
Fatty acid biosynthesis (n-C12:0) | Decanoyl-ACP (n-C10:0ACP) + 3 H+ + Malonyl-[acyl-carrier protein] + 2 Nicotinamide adenine dinucleotide phosphate - reduced => acyl carrier protein + CO2 + Dodecanoyl-ACP (n-C12:0ACP) + H2O + 2 Nicotinamide adenine dinucleotide phosphate | cytoplasm | - | TM_0798 and TM_0802 and (TM_1724 or TM_1169) and TM_0800 and TM_0801 | -
Fatty acid biosynthesis (n-C14:0) | Dodecanoyl-ACP (n-C12:0ACP) + 3 H+ + Malonyl-[acyl-carrier protein] + 2 Nicotinamide adenine dinucleotide phosphate - reduced => acyl carrier protein + CO2 + H2O + Myristoyl-ACP (n-C14:0ACP) + 2 Nicotinamide adenine dinucleotide phosphate | cytoplasm | - | TM_0798 and TM_0802 and (TM_1724 or TM_1169) and TM_0800 and TM_0801 | -
Fatty acid biosynthesis (n-C16:0) | 3 H+ + Malonyl-[acyl-carrier protein] + Myristoyl-ACP (n-C14:0ACP) + 2 Nicotinamide adenine dinucleotide phosphate - reduced => acyl carrier protein + CO2 + H2O + 2 Nicotinamide adenine dinucleotide phosphate + Palmitoyl-ACP (n-C16:0ACP) | cytoplasm | - | TM_0798 and TM_0802 and (TM_1724 or TM_1169) and TM_0800 and TM_0801 | -
1-hexadecanoyl-sn-glycerol 3-phosphate O-acyltransferase (n-C16:0) | 1-hexadecanoyl-sn-glycerol 3-phosphate + Palmitoyl-ACP (n-C16:0ACP) => acyl carrier protein + 1,2-dihexadecanoyl-sn-glycerol 3-phosphate | cytoplasm | 2.3.1.51 | TM_1693 | -
Biomass Thermotoga - values taken from iJR904 | 0.05 5-Methyltetrahydrofolate + 0.003495 Thermotoga maritima glycolipid 1 + 0.003495 Thermotoga maritima glycolipid 2 + 5e-05 Acetyl-CoA + 0.488 L-Alanine + 0.001 AMP + 0.281 L-Arginine + 0.458 L-Aspartate + 45.7318 ATP + 6e-06 Coenzyme A + 0.126 CTP + 0.087 L-Cysteine + 0.0247 dATP + 0.0254 dCTP + 0.0254 dGTP + 0.001398 13,14-Dimethyloctacosanedioic acid ACP (C30:0 ACP) + 0.001398 15,16-Dimethyltriacontanedioic acid ACP (C32:0 ACP) + 0.0247 dTTP + 1e-05 Flavin adenine dinucleotide oxidized + 0.25 L-Glutamine + 0.25 L-Glutamate + 0.582 Glycine + 0.154 Glycogen + 0.203 GTP + 45.5608 H2O + 0.09 L-Histidine + 0.276 L-Isoleucine + 0.428 L-Leucine + 0.326 L-Lysine + 0.146 L-Methionine + 0.00215 Nicotinamide adenine dinucleotide + 5e-05 Nicotinamide adenine dinucleotide - reduced + 0.00013 Nicotinamide adenine dinucleotide phosphate + 0.0004 Nicotinamide adenine dinucleotide phosphate - reduced + 0.001398 1,2-dihexadecanoyl-sn-glycerol 3-phosphate + 0.0276 Peptidoglycan subunit of Thermotoga maritima + 0.001398 Phosphatidylglycerophosphate (dihexadecanoyl, n-C16:0) + 0.176 L-Phenylalanine + 0.21 L-Proline + 0.035 Putrescine + 0.205 L-Serine + 0.007 Spermidine + 3e-06 Succinyl-CoA + 0.241 L-Threonine + 0.054 L-Tryptophan + 0.131 L-Tyrosine + 0.001398 Undecaprenyl diphosphate + 0.136 UTP + 0.402 L-Valine => 45.5608 ADP + 45.5603 H+ + 45.5628 Phosphate + 0.7302 Diphosphate | cytoplasm | - | - | -
CDP-diacylglycerol synthetase (n-C16:0) | CTP + H+ + 1,2-dihexadecanoyl-sn-glycerol 3-phosphate => CDP-1,2-dihexadecanoylglycerol + Diphosphate | cytoplasm | 2.7.7.41 | TM_1397 | -
Phosphatidylglycerol synthase (n-C16:0) | CDP-1,2-dihexadecanoylglycerol + Glycerol 3-phosphate => CMP + H+ + Phosphatidylglycerophosphate (dihexadecanoyl, n-C16:0) | cytoplasm | 2.7.8.5 | TM_1861 | -
Fatty acid biosynthesis (n-C18:0) | 3 H+ + Malonyl-[acyl-carrier protein] + 2 Nicotinamide adenine dinucleotide phosphate - reduced + Palmitoyl-ACP (n-C16:0ACP) => acyl carrier protein + CO2 + H2O + 2 Nicotinamide adenine dinucleotide phosphate + Octadecanoyl-ACP (n-C18:0ACP) | cytoplasm | - | TM_0798 and TM_0802 and (TM_1724 or TM_1169) and TM_0800 and TM_0801 | -
Fatty acid biosynthesis (n-C20:0) | 3 H+ + Malonyl-[acyl-carrier protein] + 2 Nicotinamide adenine dinucleotide phosphate - reduced + Octadecanoyl-ACP (n-C18:0ACP) => acyl carrier protein + eicosanoyl-ACP (n-C20:0) + CO2 + H2O + 2 Nicotinamide adenine dinucleotide phosphate | cytoplasm | - | TM_0798 and TM_0802 and (TM_1724 or TM_1169) and TM_0800 and TM_0801 | -
Fatty acid biosynthesis (n-C22:0) | eicosanoyl-ACP (n-C20:0) + 3 H+ + Malonyl-[acyl-carrier protein] + 2 Nicotinamide adenine dinucleotide phosphate - reduced => acyl carrier protein + docosanoyl-ACP (n-C22:0) + CO2 + H2O + 2 Nicotinamide adenine dinucleotide phosphate | cytoplasm | - | TM_0798 and TM_0802 and (TM_1724 or TM_1169) and TM_0800 and TM_0801 | -
Fatty acid biosynthesis (n-C24:0) | docosanoyl-ACP (n-C22:0) + 3 H+ + Malonyl-[acyl-carrier protein] + 2 Nicotinamide adenine dinucleotide phosphate - reduced => acyl carrier protein + CO2 + H2O + tetracosanoyl-ACP (n-C24:0) + 2 Nicotinamide adenine dinucleotide phosphate | cytoplasm | - | TM_0798 and TM_0802 and (TM_1724 or TM_1169) and TM_0800 and TM_0801 | -
Fatty acid biosynthesis (n-C22:1) | eicosanoyl-ACP (n-C20:0) + 2 H+ + Malonyl-[acyl-carrier protein] + Nicotinamide adenine dinucleotide phosphate - reduced => acyl carrier protein + dosa-11-enoyl-ACP (n-C20:1) + CO2 + H2O + Nicotinamide adenine dinucleotide phosphate | cytoplasm | - | TM_0798 and TM_0802 and (TM_1724 or TM_1169) and TM_0800 and TM_0801 | -
Fatty acid biosynthesis (n-C20:1) | 2 H+ + Malonyl-[acyl-carrier protein] + Nicotinamide adenine dinucleotide phosphate - reduced + Octadecanoyl-ACP (n-C18:0ACP) => acyl carrier protein + cis-eicosa-11-enoyl-[acyl-carrier protein] (n-C20:1) + CO2 + H2O + Nicotinamide adenine dinucleotide phosphate | cytoplasm | - | TM_0798 and TM_0802 and (TM_1724 or TM_1169) and TM_0800 and TM_0801 | -
Fatty acid biosynthesis (n-C18:1) | 2 H+ + Malonyl-[acyl-carrier protein] + Nicotinamide adenine dinucleotide phosphate - reduced + Palmitoyl-ACP (n-C16:0ACP) => acyl carrier protein + CO2 + H2O + Nicotinamide adenine dinucleotide phosphate + cis-octadec-11-enoyl-[acyl-carrier protein] (n-C18:1) | cytoplasm | - | TM_0798 and TM_0802 and (TM_1724 or TM_1169) and TM_0800 and TM_0801 | -
Fatty acid biosynthesis (n-C18:2) | H+ + Malonyl-[acyl-carrier protein] + Palmitoyl-ACP (n-C16:0ACP) => acyl carrier protein + CO2 + H2O + Octadecynoyl-ACP (n-C18:2ACP) | cytoplasm | - | TM_0798 and TM_0802 and (TM_1724 or TM_1169) and TM_0800 and TM_0801 | -
synthesis of 13,14-Dimethyloctacosanedioic acid (C30:0) | Myristoyl-ACP (n-C14:0ACP) + Palmitoyl-ACP (n-C16:0ACP) => acyl carrier protein + 13,14-Dimethyloctacosanedioic acid ACP (C30:0 ACP) | cytoplasm | - | - | -
synthesis of 15,16-Dimethyltriacontanedioic acid (C32:0) | 2 Palmitoyl-ACP (n-C16:0ACP) => acyl carrier protein + 15,16-Dimethyltriacontanedioic acid ACP (C32:0 ACP) | cytoplasm | - | - | -
glycerol-3-phosphate acyltransferase (C16:0) | Glycerol 3-phosphate + Palmitoyl-ACP (n-C16:0ACP) => 1-hexadecanoyl-sn-glycerol 3-phosphate + acyl carrier protein | cytoplasm | 2.3.1.15 | - | -
3-hydroxy-octadecanoyl-ACP synthesis | 2 H+ + Malonyl-[acyl-carrier protein] + Nicotinamide adenine dinucleotide phosphate - reduced + Palmitoyl-ACP (n-C16:0ACP) => (R)-3-Hydroxyoctadecanoyl-[acyl-carrier protein] + acyl carrier protein + CO2 + Nicotinamide adenine dinucleotide phosphate | cytoplasm | - | TM_0798 and TM_0802 and (TM_1724 or TM_1169) and TM_0800 and TM_0801 | -
Thermotoga maritima glycolipid 1 formation | Decanoyl-ACP (n-C10:0ACP) + 2 D-Glucose + Glycerol + 2 Palmitoyl-ACP (n-C16:0ACP) => 3 acyl carrier protein + Thermotoga maritima glycolipid 1 + 2 H2O | cytoplasm | - | - | -
Thermotoga maritima glycolipid 2 formation | 2 D-Glucose + Glycerol + 2 Palmitoyl-ACP (n-C16:0ACP) => 2 acyl carrier protein + Thermotoga maritima glycolipid 2 + 2 H2O | cytoplasm | - | - | -
Fatty acid biosynthesis (n-C16:1) | 2 H+ + Malonyl-[acyl-carrier protein] + Myristoyl-ACP (n-C14:0ACP) + Nicotinamide adenine dinucleotide phosphate - reduced => acyl carrier protein + CO2 + H2O + cis-hexadec-9-enoyl-[acyl-carrier protein] (n-C16:1) + Nicotinamide adenine dinucleotide phosphate | cytoplasm | - | TM_0798 and TM_0802 and (TM_1724 or TM_1169) and TM_0800 and TM_0801 | -
3-hydroxy-palmetoyl-ACP synthesis | 2 H+ + Malonyl-[acyl-carrier protein] + Myristoyl-ACP (n-C14:0ACP) + Nicotinamide adenine dinucleotide phosphate - reduced => R-3-hydroxypalmitoyl-[acyl-carrier protein] + acyl carrier protein + CO2 + Nicotinamide adenine dinucleotide phosphate | cytoplasm | - | TM_0798 and TM_0802 and (TM_1724 or TM_1169) and TM_0800 and TM_0801 | -
Fatty acid biosynthesis (n-C14:1) | Dodecanoyl-ACP (n-C12:0ACP) + 2 H+ + Malonyl-[acyl-carrier protein] + Nicotinamide adenine dinucleotide phosphate - reduced => acyl carrier protein + CO2 + H2O + Nicotinamide adenine dinucleotide phosphate + cis-tetradec-7-enoyl-[acyl-carrier protein] (n-C14:1) | cytoplasm | - | TM_0798 and TM_0802 and (TM_1724 or TM_1169) and TM_0800 and TM_0801 | -
adenylate kinase | AMP + ATP <=> 2 ADP | cytoplasm | 2.7.4.3 | TM_1479 | -
adentylate kinase (GTP) | AMP + GTP <=> ADP + GDP | cytoplasm | 2.7.4.10, 2.7.4.4 | TM_1689 | -
N-acetylglucosamine-6-phosphate deacetylase (reversible) | N-Acetyl-D-glucosamine 6-phosphate + H2O <=> Acetate + D-Glucosamine 6-phosphate | cytoplasm | 3.5.1.25 | TM_0814 | -
acetate kinase | Acetate + ATP <=> Acetyl phosphate + ADP | cytoplasm | 2.7.2.1, 2.7.2.15 | TM_0274 | -
acylphosphatase (2) | Acetyl phosphate + H2O => Acetate + H+ + Phosphate | cytoplasm | 3.6.1.7 | TM_1564 | -
N-acetyl-L,L-diaminopimelate deacetylase | H2O + N6-Acetyl-LL-2,6-diaminoheptanedioate <=> LL-2,6-Diaminoheptanedioate + Acetate | cytoplasm | 3.5.1.47 | TM_1516 | -
diaminopimelate epimerase | LL-2,6-Diaminoheptanedioate <=> meso-2,6-Diaminoheptanedioate | cytoplasm | 5.1.1.7 | TM_1522 | -
diaminopimelate decarboxylase | meso-2,6-Diaminoheptanedioate + H+ => CO2 + L-Lysine | cytoplasm | 4.1.1.20 | TM_1517 | -
Lysyl-tRNA synthetase | ATP + L-Lysine + tRNA(Lys) => AMP + L-Lysine-tRNA (Lys) + Diphosphate | cytoplasm | 6.1.1.6 | TM_1705 | -
UDP-N-acetylmuramoyl-L-alanyl-D-glutamyl-L-lysine synthetase (gamma-glutamate) | ATP + L-Lysine + UDP-N-acetylmuramoyl-L-alanyl-D-glutamate => ADP + H+ + Phosphate + UDP-N-acetylmuramoyl-L-alanyl-gamma-D-glutamyl-L-lysine | cytoplasm | 6.3.2.7 | TM_0237 | -
UDP-N-acetylmuramoyl-L-alanyl-D-glutamyl-L-lysyl-D-alanyl-D-alanine synthetase (gamma-glutamate) | D-Alanyl-D-alanine + ATP + UDP-N-acetylmuramoyl-L-alanyl-gamma-D-glutamyl-L-lysine => ADP + Phosphate + UDP-N-acetylmuramoyl-L-alanyl-gamma-D-glutamyl-L-lysyl-D-alanyl-D-alanine | cytoplasm | 6.3.2.10 | TM_0236 | -
phospho-N-acetylmuramoyl-pentapeptide-transferase (gamma-glutamate) | UDP-N-acetylmuramoyl-L-alanyl-gamma-D-glutamyl-L-lysyl-D-alanyl-D-alanine + Undecaprenyl phosphate => Undecaprenyl-diphospho-N-acetylmuramoyl-L-alanyl-gamma-D-glutamyl-L-lysyl-D-alanyl-D-alanine + UMP | cytoplasm | 2.7.8.13 | TM_0235 | -
UDP-N-acetylglucosamine-N-acetylmuramyl-(pentapeptide)pyrophosphoryl-undecaprenol N-acetylglucosamine transferase | Undecaprenyl-diphospho-N-acetylmuramoyl-L-alanyl-gamma-D-glutamyl-L-lysyl-D-alanyl-D-alanine + UDP-N-acetyl-D-glucosamine => H+ + Undecaprenyl-diphospho-N-acetylmuramoyl-(N-acetylglucosamine)-L-alanyl-gamma-D-glutamyl-L-lysyl-D-alanyl-D-alanine + UDP | cytoplasm | 2.4.1.227 | TM_0232 | -
glutamine synthetase (uaaGgla) | ATP + Ammonium + Undecaprenyl-diphospho-N-acetylmuramoyl-(N-acetylglucosamine)-L-alanyl-gamma-D-glutamyl-L-lysyl-D-alanyl-D-alanine => ADP + H+ + Phosphate + Undecaprenyl-diphospho-N-acetylmuramoyl-(N-acetylglucosamine)-L-alanyl-D-isoglutaminyl-L-lysyl-D-alanyl-D-alanine | cytoplasm | 6.3.1.2, 6.3.5.- | TM_0943 | -
Peptidoglycan subunit synthesis | Undecaprenyl-diphospho-N-acetylmuramoyl-(N-acetylglucosamine)-L-alanyl-gamma-D-glutamyl-L-lysyl-D-alanyl-D-alanine => H+ + Peptidoglycan subunit of Thermotoga maritima + Undecaprenyl diphosphate | cytoplasm | - | - | -
undecaprenyl-diphosphatase | H2O + Undecaprenyl diphosphate => H+ + Phosphate + Undecaprenyl phosphate | cytoplasm | - | - | -
5'-nucleotidase (UMP) | H2O + UMP => Phosphate + Uridine | cytoplasm | 3.1.3.5 | TM_1662 or TM_1878 | -
uridine kinase (ATP:Uridine) | ATP + Uridine => ADP + H+ + UMP | cytoplasm | 2.7.1.213, 2.7.1.48 | TM_0751 | -
uridylate kinase (UMP) | ATP + UMP => ADP + UDP | cytoplasm | - | TM_1443 | -
uridine kinase (GTP:Uridine) | GTP + Uridine => GDP + H+ + UMP | cytoplasm | 2.7.1.48 | TM_0751 | -
phosphotransacetylase | Acetyl-CoA + Phosphate <=> Acetyl phosphate + Coenzyme A | cytoplasm | 2.3.1.8 | TM_1130 | -
glucosamine-6-phosphate deaminase reversible | D-Glucosamine 6-phosphate + H2O <=> D-Fructose 6-phosphate + Ammonium | cytoplasm | 3.5.99.6 | TM_0813 | -
glutamine-fructose-6-phosphate transaminase | D-Fructose 6-phosphate + L-Glutamine => D-Glucosamine 6-phosphate + L-Glutamate | cytoplasm | 2.6.1.16 | TM_0148 | -
phosphoglucosamine mutase | D-Glucosamine 6-phosphate => D-Glucosamine 1-phosphate | cytoplasm | - | TM_0184 | -
glucosamine-1-phosphate N-acetyltransferase | Acetyl-CoA + D-Glucosamine 1-phosphate => N-Acetyl-D-glucosamine 1-phosphate + Coenzyme A + H+ | cytoplasm | 2.3.1.157, 2.3.1.4 | TM_1629 | -
UDP-N-acetylglucosamine diphosphorylase | N-Acetyl-D-glucosamine 1-phosphate + H+ + UTP => Diphosphate + UDP-N-acetyl-D-glucosamine | cytoplasm | 2.7.7.23 | TM_1629 | -
UDP-N-acetylglucosamine 1-carboxyvinyltransferase reversible | Phosphoenolpyruvate + UDP-N-acetyl-D-glucosamine <=> Phosphate + UDP-N-acetyl-3-O-(1-carboxyvinyl)-D-glucosamine | cytoplasm | 2.5.1.7 | TM_0108 | -
UDP-N-acetylenolpyruvoylglucosamine reductase | H+ + Nicotinamide adenine dinucleotide phosphate - reduced + UDP-N-acetyl-3-O-(1-carboxyvinyl)-D-glucosamine => Nicotinamide adenine dinucleotide phosphate + UDP-N-acetylmuramate | cytoplasm | 1.3.1.98 | TM_1714 | -
UDP-N-acetylmuramoyl-L-alanine synthetase | L-Alanine + ATP + UDP-N-acetylmuramate => ADP + H+ + Phosphate + UDP-N-acetylmuramoyl-L-alanine | cytoplasm | 6.3.2.8 | TM_0231 | -
UDP-N-acetylmuramoyl-L-alanyl-D-glutamate synthetase | ATP + D-Glutamate + UDP-N-acetylmuramoyl-L-alanine => ADP + H+ + Phosphate + UDP-N-acetylmuramoyl-L-alanyl-D-glutamate | cytoplasm | 6.3.2.9 | TM_0234 | -
N-acetylglutamate synthase | Acetyl-CoA + L-Glutamate => N-Acetyl-L-glutamate + Coenzyme A + H+ | cytoplasm | 2.3.1.1 | TM_1783 | -
acetylglutamate kinase | N-Acetyl-L-glutamate + ATP => N-Acetyl-L-glutamyl 5-phosphate + ADP | cytoplasm | 2.7.2.8 | TM_1784 | -
N-acetyl-g-glutamyl-phosphate reductase | N-Acetyl-L-glutamate 5-semialdehyde + Nicotinamide adenine dinucleotide phosphate + Phosphate <=> N-Acetyl-L-glutamyl 5-phosphate + H+ + Nicotinamide adenine dinucleotide phosphate - reduced | cytoplasm | 1.2.1.38 | TM_1782 | -
ornithine transacetylase | N2-Acetyl-L-ornithine + L-Glutamate <=> N-Acetyl-L-glutamate + Ornithine | cytoplasm | 2.3.1.35 | TM_1783 | -
ornithine carbamoyltransferase | Carbamoyl phosphate + Ornithine <=> L-Citrulline + H+ + Phosphate | cytoplasm | 2.1.3.3 | TM_1097 | -
argininosuccinate synthase, reversible | L-Aspartate + ATP + L-Citrulline <=> AMP + N(omega)-(L-Arginino)succinate + H+ + Diphosphate | cytoplasm | - | TM_1780 | -
argininosuccinate lyase | N(omega)-(L-Arginino)succinate <=> L-Arginine + Fumarate | cytoplasm | 4.3.2.1 | TM_1781 | -
Arginyl-tRNA synthetase reversible | L-Arginine + ATP + tRNA(Arg) <=> AMP + L-Arginyl-tRNA(Arg) + Diphosphate | cytoplasm | 6.1.1.19 | TM_1093 | -
adenylsuccinate lyase | N6-(1,2-Dicarboxyethyl)-AMP <=> AMP + Fumarate | cytoplasm | 4.3.2.2 | TM_1095 | -
adenylosuccinate lyase | (S)-2-[5-Amino-1-(5-phospho-D-ribosyl)imidazole-4-carboxamido]succinate <=> 5-Amino-1-(5-Phospho-D-ribosyl)imidazole-4-carboxamide + Fumarate | cytoplasm | 4.3.2.2 | TM_1095 | -
phosphoribosylaminoimidazolecarboxamide formyltransferase | 10-Formyltetrahydrofolate + 5-Amino-1-(5-Phospho-D-ribosyl)imidazole-4-carboxamide => 5-Formamido-1-(5-phospho-D-ribosyl)imidazole-4-carboxamide + 5,6,7,8-Tetrahydrofolate | cytoplasm | - | TM_1249 | -
IMP cyclohydrolase | H2O + IMP <=> 5-Formamido-1-(5-phospho-D-ribosyl)imidazole-4-carboxamide | cytoplasm | 2.1.2.3, 3.5.4.10 | TM_1249 | -
dihydrofolate reductase | 7,8-Dihydrofolate + H+ + Nicotinamide adenine dinucleotide phosphate - reduced <=> Nicotinamide adenine dinucleotide phosphate + 5,6,7,8-Tetrahydrofolate | cytoplasm | 1.5.1.3 | TM_1641 | -
folylpolyglutamate synthetase TM | 4 ATP + 4 L-Glutamate + 5,6,7,8-Tetrahydrofolate <=> 4 ADP + 4 H+ + 4 Phosphate + Tetrahydrofolyl-[Glu](2) | cytoplasm | 6.3.2.17 | TM_0166 | -
formate-tetrahydrofolate ligase | ATP + Formate + 5,6,7,8-Tetrahydrofolate <=> 10-Formyltetrahydrofolate + ADP + Phosphate | cytoplasm | - | TM_1766 | -
Methionyl-tRNA formyltransferase | 10-Formyltetrahydrofolate + L-Methionyl-tRNA (Met) => N-Formylmethionyl-tRNA + H+ + 5,6,7,8-Tetrahydrofolate | cytoplasm | 2.1.2.9 | TM_0528 | -
glycine hydroxymethyltransferase, reversible | L-Serine + 5,6,7,8-Tetrahydrofolate <=> Glycine + H2O + 5,10-Methylenetetrahydrofolate | cytoplasm | 2.1.2.1 | TM_0720 | -
Glycyl-tRNA synthetase | ATP + Glycine + tRNA(Gly) => AMP + Glycyl-tRNA(Gly) + Diphosphate | cytoplasm | 6.1.1.14 | TM_0216 and TM_0217 | -
phosphoribosylglycinamide synthetase | ATP + Glycine + 5-Phospho-beta-D-ribosylamine => ADP + N1-(5-Phospho-D-ribosyl)glycinamide + H+ + Phosphate | cytoplasm | - | TM_1250 | -
phosphoribosylglycinamide formyltransferase, irreversible | 10-Formyltetrahydrofolate + N1-(5-Phospho-D-ribosyl)glycinamide => N2-Formyl-N1-(5-phospho-D-ribosyl)glycinamide + H+ + 5,6,7,8-Tetrahydrofolate | cytoplasm | - | TM_1248 | -
phosphoribosylformylglycinamidine synthase | ATP + N2-Formyl-N1-(5-phospho-D-ribosyl)glycinamide + L-Glutamine + H2O => ADP + 2-(Formamido)-N1-(5-phospho-D-ribosyl)acetamidine + L-Glutamate + H+ + Phosphate | cytoplasm | 6.3.5.3 | TM_1246 and TM_1245 and TM_1244 | -
phosphoribosylaminoimidazole synthase | ATP + 2-(Formamido)-N1-(5-phospho-D-ribosyl)acetamidine => ADP + 5-amino-1-(5-phospho-D-ribosyl)imidazole + 2 H+ + Phosphate | cytoplasm | 6.3.3.1 | TM_1251 | -
4-amino-5-hydroxymethyl-2-methylpyrimidine synthetase | 5-amino-1-(5-phospho-D-ribosyl)imidazole + 2 H+ => 4-Amino-5-hydroxymethyl-2-methylpyrimidine + Glycolaldehyde + Phosphate | cytoplasm | - | TM_0788 | -
hydroxymethylpyrimidine kinase (ATP) | 4-Amino-5-hydroxymethyl-2-methylpyrimidine + ATP => 4-Amino-2-methyl-5-phosphomethylpyrimidine + ADP + H+ | cytoplasm | 2.7.1.49 | TM_0790 | -
phosphomethylpyrimidine kinase | 4-Amino-2-methyl-5-phosphomethylpyrimidine + ATP => 2-Methyl-4-amino-5-hydroxymethylpyrimidine diphosphate + ADP | cytoplasm | 2.7.4.7 | TM_0790 | -
thiamine-phosphate diphosphorylase | 2-Methyl-4-amino-5-hydroxymethylpyrimidine diphosphate + 4-Methyl-5-(2-phosphoethyl)-thiazole + H+ => Diphosphate + Thiamin monophosphate | cytoplasm | 2.5.1.3 | - | -
thiamine-phosphate kinase | ATP + Thiamin monophosphate <=> ADP + Thiamine diphosphate | cytoplasm | - | - | -
phosphoribosylaminoimidazole carboxylase | 5-amino-1-(5-phospho-D-ribosyl)imidazole + CO2 <=> 5-amino-1-(5-phospho-D-ribosyl)imidazole-4-carboxylate + H+ | cytoplasm | 4.1.1.21 | TM_0446 and TM_0447 | -
phosphoribosylaminoimidazolesuccinocarboxamide synthase | 5-amino-1-(5-phospho-D-ribosyl)imidazole-4-carboxylate + L-Aspartate + ATP <=> (S)-2-[5-Amino-1-(5-phospho-D-ribosyl)imidazole-4-carboxamido]succinate + ADP + H+ + Phosphate | cytoplasm | - | TM_1243 | -
acetylornithine transaminase | N2-Acetyl-L-ornithine + 2-Oxoglutarate <=> N-Acetyl-L-glutamate 5-semialdehyde + L-Glutamate | cytoplasm | 2.6.1.11 | TM_1785 | -
e N-acetyl-L,L-diaminopimelate aminotransferase | L-Glutamate + N-Acetyl-L-2-amino-6-oxopimelate <=> 2-Oxoglutarate + N6-Acetyl-LL-2,6-diaminoheptanedioate | cytoplasm | 2.6.1.- | TM_1785 | -
3-sulfino-alanine transaminase (irreversible) | 3-Sulfino-L-alanine + 2-Oxoglutarate + H+ => 3-Sulfinopyruvate + L-Glutamate | cytoplasm | 2.6.1.1 | TM_1698 or TM_1255 | -
aspartate transaminase | 2-Oxoglutarate + L-Aspartate <=> L-Glutamate + Oxaloacetate | cytoplasm | 2.6.1.1 | TM_1698 or TM_1255 | -
cysteine transaminase irreversible | L-Glutamate + Mercaptopyruvate => 2-Oxoglutarate + L-Cysteine | cytoplasm | - | TM_1698 or TM_1255 | -
L-erythro-4-Hydroxyglutamate:2-oxoglutarate aminotransferase | 2-Oxoglutarate + L-erythro-4-Hydroxyglutamate => 4-Hydroxy-2-oxoglutarate + L-Glutamate | cytoplasm | 2.6.1.23 | TM_1698 or TM_1255 | -
2-dehydro-3-deoxy-phosphogluconate aldolase | 4-Hydroxy-2-oxoglutarate <=> Glyoxylate + Pyruvate | cytoplasm | 4.1.3.16, 4.1.3.42 | (TM_0128 and TM_0880) or TM_0066 | -
2-aceto-2-hydroxybutanoate synthase | 2-Oxobutanoate + H+ + Pyruvate => (S)-2-Aceto-2-hydroxybutanoate + CO2 | cytoplasm | 2.2.1.6 | TM_0548 and TM_0549 | -
ketol-acid reductoisomerase (2-Acetolactate) | (S)-2-Aceto-2-hydroxybutanoate + H+ + Nicotinamide adenine dinucleotide phosphate - reduced <=> (R)-2,3-Dihydroxy-3-methylpentanoate + Nicotinamide adenine dinucleotide phosphate | cytoplasm | 1.1.1.86 | TM_0550 | -
Dihydroxy-acid dehydratase (2,3-dihydroxy-3-methylpentanoate) | (R)-2,3-Dihydroxy-3-methylpentanoate => (S)-3-Methyl-2-oxopentanoate + H2O | cytoplasm | 4.2.1.9 | TM_0551 | -
isoleucine transaminase | 2-Oxoglutarate + L-Isoleucine <=> (S)-3-Methyl-2-oxopentanoate + L-Glutamate | cytoplasm | 2.6.1.42 | TM_0831 | -
dihydrofolate synthase | ATP + Dihydropteroate + L-Glutamate => ADP + 7,8-Dihydrofolate + H+ + Phosphate | cytoplasm | 6.3.2.12, 6.3.2.17 | TM_0166 | -
glutamine synthetase | ATP + L-Glutamate + Ammonium => ADP + L-Glutamine + H+ + Phosphate | cytoplasm | 6.3.1.2 | TM_0943 | -
4-amino-4-deoxychorismate synthase | chorismate + L-Glutamine => 4-amino-4-deoxychorismate + L-Glutamate | cytoplasm | 2.6.1.85 | - | -
4-aminobenzoate synthase | 4-amino-4-deoxychorismate => 4-Aminobenzoate + H+ + Pyruvate | cytoplasm | 4.1.3.38 | - | -
dihydropteroate synthase | 2-Amino-4-hydroxy-6-hydroxymethyl-7,8-dihydropteridine diphosphate + 4-Aminobenzoate => Dihydropteroate + Diphosphate | cytoplasm | 2.5.1.15 | TM_0040 | -
acetolactate synthase | H+ + 2 Pyruvate => (S)-2-Acetolactate + CO2 | cytoplasm | 2.2.1.6 | TM_0548 and TM_0549 | -
ketol-acid reductoisomerase (2,3-dihydroxy-3-methylbutanoate) | (R)-2,3-Dihydroxy-3-methylbutanoate + Nicotinamide adenine dinucleotide phosphate <=> (S)-2-Acetolactate + H+ + Nicotinamide adenine dinucleotide phosphate - reduced | cytoplasm | 1.1.1.383, 1.1.1.86 | TM_0550 | -
e L-alanine-alpha-keto acid aminotransferase | L-Alanine + Oxaloacetate <=> L-Aspartate + Pyruvate | cytoplasm | 2.6.1.12 | TM_1400 | -
adenylosuccinate synthase | L-Aspartate + GTP + IMP => N6-(1,2-Dicarboxyethyl)-AMP + GDP + 2 H+ + Phosphate | cytoplasm | 6.3.4.4 | TM_1096 | -
aspartate 1-decarboxylase | L-Aspartate + H+ => beta-Alanine + CO2 | cytoplasm | 4.1.1.11, 4.1.1.15 | TM_0939 | -
pantothenate synthase | beta-Alanine + ATP + (R)-Pantoate => AMP + H+ + (R)-Pantothenate + Diphosphate | cytoplasm | 6.3.2.1 | TM_1077 | -
pantothenate kinase | ATP + (R)-Pantothenate => D-4'-Phosphopantothenate + ADP + H+ | cytoplasm | 2.7.1.33 | TM_0883 | -
phosphopantothenate-cysteine ligase | D-4'-Phosphopantothenate + CTP + L-Cysteine => N-((R)-4-Phosphopantothenoyl)-L-cysteine + CMP + H+ + Diphosphate | cytoplasm | 6.3.2.5 | TM_1687 | -
phosphopantothenoylcysteine decarboxylase | N-((R)-4-Phosphopantothenoyl)-L-cysteine + H+ => CO2 + Pantetheine 4'-phosphate | cytoplasm | 4.1.1.36 | TM_1687 | -
pantetheine-phosphate adenylyltransferase | ATP + H+ + Pantetheine 4'-phosphate <=> Dephospho-CoA + Diphosphate | cytoplasm | - | TM_0741 | -
dephospho-CoA kinase | ATP + Dephospho-CoA => ADP + Coenzyme A + H+ | cytoplasm | 2.7.1.24 | TM_1387 | -
aspartate carbamoyltransferase | L-Aspartate + Carbamoyl phosphate => N-Carbamoyl-L-aspartate + H+ + Phosphate | cytoplasm | 2.1.3.2 | TM_1642 | -
dihydroorotase | (S)-Dihydroorotate + H2O <=> N-Carbamoyl-L-aspartate + H+ | cytoplasm | 3.5.2.3 | TM_0335 | -
aspartate kinase | L-Aspartate + ATP <=> 4-Phospho-L-aspartate + ADP | cytoplasm | 2.7.2.4 | TM_1518 or TM_0547 | -
aspartate-semialdehyde dehydrogenase | L-Aspartate 4-semialdehyde + Nicotinamide adenine dinucleotide phosphate + Phosphate <=> 4-Phospho-L-aspartate + H+ + Nicotinamide adenine dinucleotide phosphate - reduced | cytoplasm | 1.2.1.11 | TM_1523 | -
L-aspartate oxidase | L-Aspartate + Nicotinamide adenine dinucleotide => 2 H+ + Iminoaspartate + Nicotinamide adenine dinucleotide - reduced | cytoplasm | - | TM_1643 | -
quinolinate synthase | Dihydroxyacetone phosphate + Iminoaspartate => 2 H2O + Phosphate + Quinolinate | cytoplasm | 2.5.1.72 | TM_1644 | -
nicotinate-nucleotide diphosphorylase (carboxylating) | 2 H+ + 5-Phospho-alpha-D-ribose 1-diphosphate + Quinolinate => CO2 + Nicotinate D-ribonucleotide + Diphosphate | cytoplasm | 2.4.2.19 | TM_1645 | -
nicotinate-nucleotide adenylyltransferase | ATP + H+ + Nicotinate D-ribonucleotide <=> Deamino-NAD+ + Diphosphate | cytoplasm | 2.7.7.1, 2.7.7.18 | TM_0097 | -
NAD synthase (nh3) | ATP + Deamino-NAD+ + Ammonium => AMP + H+ + Nicotinamide adenine dinucleotide + Diphosphate | cytoplasm | 6.3.1.5, 6.3.5.1 | TM_0645 or TM_1253 | -
5'-nucleotidase | H2O + Nicotinate D-ribonucleotide => Nicotinate D-ribonucleoside + Phosphate | cytoplasm | 3.1.3.-, 3.1.3.5 | TM_1878 or TM_1662 | -
nucleotide phosphatase | H+ + Nicotinate + alpha-D-Ribose 1-phosphate <=> Nicotinate D-ribonucleoside + Phosphate | cytoplasm | 2.4.2.1 | TM_1737 or TM_1596 | -
Aspartyl-tRNA synthetase | L-Aspartate + ATP + tRNA(Asp) => AMP + L-Aspartyl-tRNA(Asp) + Diphosphate | cytoplasm | 6.1.1.12, 6.1.1.23 | TM_1441 | -
Aspartyl-tRNA synthetase (Asn) | L-Aspartate + ATP + tRNA(Asn) => AMP + asptrna_asn + Diphosphate | cytoplasm | 6.1.1, 6.1.1.12, 6.1.1.23 | TM_1441 | -
aspartyl-tRNA(Asn) amidotransferase | asptrna_asn + ATP + L-Glutamine + H2O => ADP + L-Asparaginyl-tRNA(Asn) + L-Glutamate + H+ + Phosphate | cytoplasm | 6.3.5.6 | TM_1272 and TM_1273 and TM_0252 | -
glutamate 5-kinase | ATP + L-Glutamate => ADP + L-Glutamate 5-phosphate | cytoplasm | 2.7.2.11 | TM_0294 | -
glutamate-5-semialdehyde dehydrogenase | L-Glutamate 5-phosphate + H+ + Nicotinamide adenine dinucleotide phosphate - reduced => L-Glutamate 5-semialdehyde + Nicotinamide adenine dinucleotide phosphate + Phosphate | cytoplasm | 1.2.1.41 | TM_0293 | -
L-glutamate 5-semialdehyde dehydratase, reversible | L-Glutamate 5-semialdehyde <=> 1-Pyrroline-5-carboxylate + H2O + H+ | cytoplasm | - | S_0001 | -
pyrroline-5-carboxylase reductase (NADP) reversible | 1-Pyrroline-5-carboxylate + 2 H+ + Nicotinamide adenine dinucleotide phosphate - reduced <=> Nicotinamide adenine dinucleotide phosphate + L-Proline | cytoplasm | - | TM_0578 | -
Prolyl-tRNA synthetase | ATP + L-Proline + tRNA(Pro) => AMP + Diphosphate + L-Prolyl-tRNA(Pro) | cytoplasm | 6.1.1.15 | TM_0514 | -
glutamate dehydrogenase (NAD) | L-Glutamate + H2O + Nicotinamide adenine dinucleotide <=> 2-Oxoglutarate + H+ + Nicotinamide adenine dinucleotide - reduced + Ammonium | cytoplasm | - | TM_1015 | -